OXSR1
Squalus acanthias, iPTMnet

Note: the organism is that of the substrates

Substrates (phosphorylation sites) (1):
- SLC12A2: T175 (UniProt); T179 (UniProt); T184 (UniProt); PMID 16669787, 12145304
